Organism: Mus musculus
Source: miRTarBase
Content: experimentally tested microRNA to target interactions; genes are those of the organism named

Weak evidence from HITS-CLIP聽, PMID 24038734 (1):
- Baz2a (bromodomain adjacent to zinc finger domain, 2A)

microRNA: hsa-miR-874-5p
